FLOT2: innate immunity interactions
Curated in InnateDB. Organism: Homo sapiens.

APP interacts with FLOT2 (physical association). protein array, PMID 21832049
EED interacts with FLOT2 (physical association). anti bait coimmunoprecipitation, epithelial cell, prostate gland, PMID 24457600; affinity chromatography technology, PMID 24457600
FLOT2 interacts with FLOT1 (physical association). coimmunoprecipitation, neutrophil, blood, PMID 19404397; proximity ligation assay, PMID 24167781